superpathway of microbial D-galacturonate and D-glucuronate degradation

Source: MetaCyc pathway diagram

Processes:
1. a β-D-glucuronoside + H2O => an alcohol + D-glucopyranuronate
   catalysed by: UidA
2. D-glucopyranuronate => aldehydo-D-glucuronate
3. aldehydo-D-glucuronate <=> D-fructuronate
   catalysed by: UxaC (needs or is activated by Zn2+) (inhibited by EDTA, Zn2+, NaCN, p-chloromercuribenzoate, o-phenanthroline, Cu2+, 2-mercaptoethanol, cys); UxaC
4. D-fructuronate + H+ + NADH <=> NAD+ + D-mannonate
   catalysed by: UxuB; UxuB (needs or is activated by Mn2+, Zn2+, Mg2+, Ca2+) (inhibited by p-chloromercuribenzoate, NAD+, ATP)
5. D-mannonate => 2-dehydro-3-deoxy-D-gluconate + H2O
   catalysed by: UxuA (needs or is activated by Mn2+, Fe2+, D-galacturonate, D-altronate, D-tagaturonate, D-glucuronate) (inhibited by D-sorbitol, o-phenanthroline, D-mannitol, p-chloromercuribenzoate, mannonic amide, glucuronamide, D-gluconate); UxuA
6. D-galactopyranuronate => aldehydo-D-galacturonate
7. aldehydo-D-galacturonate <=> D-tagaturonate
   catalysed by: UxaC; UxaC (inhibited by NaCN, p-chloromercuribenzoate, o-phenanthroline, Cu2+, 2-mercaptoethanol, EDTA, cys, Zn2+)
8. D-tagaturonate + H+ + NADH <=> NAD+ + D-altronate
   catalysed by: UxaB (inhibited by D-fructuronate, D-mannonate, p-chloromercuribenzoate)
9. D-altronate => 2-dehydro-3-deoxy-D-gluconate + H2O
   catalysed by: UxaA (needs or is activated by Fe2+, Mn2+) (inhibited by D-arabinonate)
10. 2-dehydro-3-deoxy-D-gluconate + NAD+ <=> 3-deoxy-D-glycero-2,5-hexodiulosonate + NADH + H+
   catalysed by: DhuD; 2,5-didehydro-3-deoxy-L-galactonate 5-reductase; KduD (needs or is activated by Ca2+) (inhibited by NADH, Ag+, p-chloromercuribenzoate); KduD
11. 3-deoxy-D-glycero-2,5-hexodiulosonate <=> 5-dehydro-4-deoxy-D-glucuronate
   catalysed by: KduI; DhuI; 5-dehydro-4-deoxy-D-glucuronate isomerase
12. 5-dehydro-4-deoxy-D-glucuronate => 4-deoxy-L-threo-hex-4-enopyranuronate
13. 2-dehydro-3-deoxy-D-gluconate + ATP => KDGP + H+ + ADP
   catalysed by: KdgK
14. KDGP => pyruvate + D-glyceraldehyde 3-phosphate
   catalysed by: KdgA; 4-hydroxy-2-oxoglutarate aldolase / 2-dehydro-3-deoxy-phosphogluconate aldolase; Eda; Eda (inhibited by D-glyceraldehyde 3-phosphate, D-gluconate 6-phosphate); DgaF
15. β-D-galacturonate + NAD+ => NADH + H+ + D-galactaro-1,5-lactone
   catalysed by: Udh (inhibited by adenosine, ATP, AMP, NADPH, p-chloromercuribenzoate, ADP, adenine, cyclic-AMP, NADH, Hg2+, N-ethylmaleimide); Udh
16. D-galactaro-1,5-lactone => D-galactaro-1,4-lactone
   catalysed by: Gli
17. D-galactaro-1,4-lactone => H+ + 5-dehydro-4-deoxy-D-glucarate
   catalysed by: Gci
18. β-D-glucuronate + NAD+ => NADH + H+ + D-glucaro-1,5-lactone
   catalysed by: Udh
19. D-glucaro-1,5-lactone => D-glucaro-1,4-lactone
20. D-glucaro-1,4-lactone => H+ + 5-dehydro-4-deoxy-D-glucarate
   catalysed by: Gci
21. D-glucarate => H2O + 5-dehydro-4-deoxy-D-glucarate
   catalysed by: GudD (needs or is activated by Mg2+) (inhibited by Co2+, Mn2+, L-tartrate, 4-deoxy-D-glucarate, D-idarate, p-chloromercuriphenylsulfonate, D-galactarate, xylarohydroxamate); GudD
22. D-galactarate => 5-dehydro-4-deoxy-D-glucarate + H2O
   catalysed by: GarD (needs or is activated by 2-mercaptoethanol, Fe2+) (inhibited by phosphate, potassium cyanide, citrate, diphosphate, cacodylate); D-galactarate dehydratase
23. H+ + 5-dehydro-4-deoxy-D-glucarate => H2O + 2,5-dioxopentanoate + CO2
   catalysed by: KdgD; 5-dehydro-4-deoxy-D-glucarate dehydratase (inhibited by iodoacetate, p-chloromercuriphenylsulfonate, iodoacetamide)
24. 2,5-dioxopentanoate + NADP+ + H2O => 2-oxoglutarate + 2 H+ + NADPH
   catalysed by: α-ketoglutarate semialdehyde dehydrogenase; LhpG; α-ketoglutarate semialdehyde dehydrogenase (D-glucarate-induced isozyme)
25. aldehydo-D-galacturonate + NADH + H+ <=> NAD+ + aldehydo-L-galactonate
   catalysed by: D-galacturonate reductase
26. aldehydo-D-galacturonate + NADPH + H+ <=> aldehydo-L-galactonate + NADP+
   catalysed by: D-galacturonate reductase
27. aldehydo-L-galactonate => H2O + 2-dehydro-3-deoxy-L-galactonate
   catalysed by: L-galactonate dehydratase (inhibited by EDTA); L-galactonate dehydratase
28. 2-dehydro-3-deoxy-L-galactonate <=> pyruvate + L-glyceraldehyde
   catalysed by: 2-keto-3-deoxy-L-galactonate aldolase
29. L-glyceraldehyde + NADPH + H+ => glycerol + NADP+
30. 5-dehydro-4-deoxy-D-glucarate <=> pyruvate + tartronate semialdehyde
   catalysed by: GarL (needs or is activated by Mg2+) (inhibited by a hexuronate, 2-keto-D-gluconate, nitrate, a hexaric acid, chloride, D-galactarate, ketodeoxyheptonate, a pentaric acid, a tetrarate, fluoride, bromide, a hexonic acid, acetate, Kdo, diphosphate, EDTA, a xylarate, hydrogen cyanide, D-glucarate, KDGP)
31. D-glycerate + NAD(P)+ => H+ + tartronate semialdehyde + NAD(P)H
32. ATP + D-glycerate => H+ + 2-phospho-D-glycerate + ADP
   catalysed by: GarK; glycerate 2-kinase (needs or is activated by K+, ammonium); glycerate 2-kinase; GckA; GlxK

Identifier: PWY-6516
